L-arginine biosynthesis in Myxococcus xanthus (strain DK1622)

Class: Amino-acid biosynthesis

Sub-pathway: N(2)-acetyl-L-ornithine from L-glutamate
Step 2 of 4: Acetylglutamate kinase, gene argB (MXAN_5105), UniProt Q1D264, EC 2.7.2.8
  N-acetyl-L-glutamate + ATP = N-acetyl-L-glutamyl 5-phosphate + ADP [RHEA:14629]
  Location: Cytoplasm
  Evidence for the pathway: by sequence model

Sub-pathway: carbamoyl phosphate from bicarbonate
Step 1 of 1: Carbamoyl phosphate synthase large chain, gene carB (MXAN_3388), UniProt Q1D6Y8, EC 6.3.4.16, 6.3.5.5
  hydrogencarbonate + L-glutamine + 2 ATP + H2O = carbamoyl phosphate + L-glutamate + 2 ADP + phosphate + 2 H(+) [RHEA:18633]
  hydrogencarbonate + NH4(+) + 2 ATP = carbamoyl phosphate + 2 ADP + phosphate + 2 H(+) [RHEA:18029]
  Cofactors: Mg(2+), Mn(2+)
  Function: Large subunit of the glutamine-dependent carbamoyl phosphate synthetase (CPSase). CPSase catalyzes the formation of carbamoyl phosphate from the ammonia moiety of glutamine, carbonate, and phosphate donated by ATP, constituting the first step of 2 biosynthetic pathways, one leading to arginine and/or urea and the other to pyrimidine nucleotides. The large subunit (synthetase) binds the substrates ammonia (free or transferred from glutamine from the small subunit), hydrogencarbonate and ATP and carries out an ATP-coupled ligase reaction, activating hydrogencarbonate by forming carboxy phosphate which reacts with ammonia to form carbamoyl phosphate.
  Evidence for the pathway: by sequence model
